SYT1
Organism: Homo sapiens
Identifier: P21579
Protein name: Synaptotagmin-1

Regulation collected from pathway and interaction resources:
1. STON2 (Stonin-2) activates SYT1 [HINT, HPRD, SIGNOR, SPIKE; PMID 11381094, 11454741, 26903854, 17145710]
2. SV2A (Synaptic vesicle glycoprotein 2A) activates SYT1 [CA1, Cui2007, HINT, SIGNOR, Wang; PMID 8910372, 25673844, 26903854]
3. RIMS1 (Regulating synaptic membrane exocytosis protein 1) activates SYT1 [CA1, Cui2007, HPRD, Wang; PMID 11438518, 11438520]
4. CAMK2A (Calcium/calmodulin-dependent protein kinase type II subunit alpha) activates SYT1 [CA1, Cui2007, Wang; PMID 9016342]
5. NR3C1 (Glucocorticoid receptor) inhibits SYT1 [HPRD, Wang; PMID 16143103]
6. SNAP91 (Clathrin coat assembly protein AP180) activates SYT1 [SIGNOR; PMID 26903854]
7. TSHR (Thyrotropin receptor) acts on SYT1 [Cellinker; PMID 28298427]
8. Signalling regulators without a cited paper, each activates SYT1: IL1B, POU1F1, RAB3A, SLC17A7, SLC18A2, SLC18A3, UNC13B [Wang]
9. POU1F1 (Pituitary-specific positive transcription factor 1) induces transcription of SYT1 [ExTRI, GEREDB, NTNU.Curated; PMID 19608642]
10. STAT6 (Signal transducer and activator of transcription 6) regulates transcription of SYT1 [PAZAR; PMID 21828071]
11. hsa-miR-34a targets the mRNA of SYT1 [miRTarBase; PMID 22160687]
12. hsa-miR-34c-5p targets the mRNA of SYT1 [miRTarBase; PMID 32092796]
13. Binding partners, no direction known: AP2S1 [CA1, Cui2007, Wang; PMID 8087843]; CACNA1A [CA1, Cui2007, HPRD, Wang; PMID 9593683, 9303303]; CACNB3 [HPRD, SPIKE; PMID 16525042, 17145710]; CACNB4 [HPRD, Lit-BM-17, SPIKE; PMID 16525042, 17145710]; DVL1 [SPIKE; PMID 17212654]; FGF1 [HINT, HPRD; PMID 11432880, 20220137]; GOLM1 [HPRD, SPIKE; PMID 16169070]; IKBKG [InnateDB, IntAct, Lit-BM-17; PMID 20098747]; S100A13 [HINT, HPRD; PMID 11432880, 19284995, 20220137, 12135982, 9712836]; SYT1 [HINT, HPRD; PMID 11243866, 17956130, 8901523]; ZDHHC17 [HPRD, SPIKE; PMID 15603740, 17145710]

Intercellular roles and location: adhesion, cell adhesion, intracellular, plasma membrane, transmembrane, transmembrane predicted
SIGNOR pathways: Neurotransmitters release